Type: protein
Organism: Homo sapiens

Targets:
1. [this protein] up-regulates the activity of Adrenomedullin receptor AM1 complex (complex) by binding. PMID 12196109
2. [this protein] up-regulates the activity of Adrenomedullin receptor AM2 complex (complex) by binding. PMID 12196109

Regulator: ADM
Identifier: P35318
Protein name: Pro-adrenomedullin